MNXR198908: choline sulfate sulfohydrolase

Reaction: choline sulfate (MNXM1364530) + H2O (WATER) = H(+) (MNXM1) + sulfate (MNXM58) + choline (MNXM90)
Mass and charge balanced.
EC numbers: 3.1.6.6 (choline-sulfatase)

The same reaction in each source database:
- KEGG R01028 (choline sulfate sulfohydrolase): Choline sulfate + H2O <=> Choline + Sulfate
- MetaCyc CHOLINE-SULFATASE-RXN: H2O + choline sulfate => H+ + sulfate + choline
- Rhea 20820: choline sulfate + H2O = choline + sulfate + H(+)
- ModelSEED rxn00756 (Choline sulfate sulfohydrolase; R01028; choline sulphatase; choline-sulfatase; choline-sulfate sulfohydrolase): H2O + Choline sulfate = Sulfate + H+ + Choline
